Biosynthesis of steroids in an organism that the file does not name
Subsystem of OptFlux repository model iLB1027, a genome-scale metabolic model of an organism that the file does not name. It holds 7 reactions and 5 genes.
The model file names no subsystems; reactions are grouped by the subsystem or pathway that their identifiers have in BiGG, VMH, KEGG or MetaCyc, so a group may be only a fragment of its pathway.

1. dimethylallyl-diphosphate synthase (IDS2_h), EC 1.17.1.2
   H+ + 1-Hydroxy-2-methyl-2-butenyl 4-diphosphate + NADPH → Dimethylallyl diphosphate + H2O + NADP+  (chloroplast)
   Genes: G_303602

2. cycloartenol synthase (CAS_c), EC 5.4.99.8
   Cycloartenol ⇌ (S)-Squalene-2,3-epoxide  (cytoplasm)
   Genes: G_304281

3. gamma-tocopherol methyltransferase (TMTG_h), EC 2.1.1.95
   S-Adenosyl-L-methionine + gamma-Tocopherol → H+ + S-Adenosyl-L-homocysteine + alpha-Tocopherol  (chloroplast)
   Genes: G_301973

4. delta-tocopherol methyltransferase (TMTD_h), EC 2.1.1.95
   S-Adenosyl-L-methionine + delta_tocopherol → beta_tocopherol + H+ + S-Adenosyl-L-homocysteine  (chloroplast)
   Genes: G_301973

5. 4-(cytidine 5'-diphospho)-2-C-methyl-D-erythritol kinase (CMK_h), EC 2.7.1.148
   ATP + 4-(Cytidine 5'-diphospho)-2-C-methyl-D-erythritol → H+ + ADP + 2-Phospho-4-(cytidine 5'-diphospho)-2-C-methyl-D-erythritol  (chloroplast)
   Genes: G_303578

6. isopentenyl-diphosphate synthase (IDS1_h), EC 1.17.1.2
   H+ + 1-Hydroxy-2-methyl-2-butenyl 4-diphosphate + NADPH → Isopentenyl diphosphate + H2O + NADP+  (chloroplast)
   Genes: G_303602

7. geranylgeranyl diphosphate reductase (GGDR_h), EC 1.3.1.83
   3 H+ + Geranylgeranyl diphosphate + 3 NADPH ⇌ Phytyl diphosphate + 3 NADP+  (chloroplast)
   Genes: G_311019